YKL063C (SGD:S000001546)
Organism: Saccharomyces cerevisiae S288C
Type: Gene Ontology causal activity model

Annotated activities:
- YKL063C has no recorded biological process [GO_REF:0000015]
- YKL063C has no recorded molecular function [GO_REF:0000015]
Other statements:
- YKL063C (located in Golgi apparatus) [PMID 14562095]